Organism: Arabidopsis thaliana (Mouse-ear cress)

Member: Dol-P-Glc:Glc(2)Man(9)GlcNAc(2)-PP-Dol alpha-1,2-glucosyltransferase, gene ALG10 (At5g02410), UniProt Q8L638, EC 2.4.1.256
  an alpha-D-Glc-(1->3)-alpha-D-Glc-(1->3)-alpha-D-Man-(1->2)-alpha-D-Man-(1->2)-alpha-D-Man-(1->3)-[alpha-D-Man-(1->2)-alpha-D-Man-(1->3)-[alpha-D-Man-(1->2)-alpha-D-Man-(1->6)]-alpha-D-Man-(1->6)]-beta-D-Man-(1->4)-beta-D-GlcNAc-(1->4)-alpha-D-GlcNAc-diphospho-di-trans,poly-cis-dolichol + a di-trans,poly-cis-dolichyl beta-D-glucosyl phosphate => a alpha-D-Glc-(1->2)-alpha-D-Glc-(1->3)-alpha-D-Glc-(1->3)-alpha-D-Man-(1->2)-alpha-D-Man-(1->2)-alpha-D-Man-(1->3)-[alpha-D-Man-(1->2)-alpha-D-Man-(1->3)-[alpha-D-Man-(1->2)-alpha-D-Man-(1->6)]-alpha-D-Man-(1->6)]-beta-D-Man-(1->4)-beta-D-GlcNAc-(1->4)-alpha-D-GlcNAc-diphospho-di-trans,poly-cis-dolichol + a di-trans,poly-cis-dolichyl phosphate + H(+) [RHEA:29543] PMID:21707802
  Location: Endoplasmic reticulum membrane; Multi-pass membrane protein
  Evidence for the pathway: curator inference (PMID:21707802)
Member: GDP-Man:Man(3)GlcNAc(2)-PP-Dol alpha-1,2-mannosyltransferase, gene ALG11 (At2g40190), UniProt Q9XEE9, EC 2.4.1.131
  an alpha-D-Man-(1->3)-[alpha-D-Man-(1->6)]-beta-D-Man-(1->4)-beta-D-GlcNAc-(1->4)-alpha-D-GlcNAc-diphospho-di-trans,poly-cis-dolichol + 2 GDP-alpha-D-mannose => an alpha-D-Man-(1->2)-alpha-D-Man-(1->2)-alpha-D-Man-(1->3)-[alpha-D-Man-(1->6)]-beta-D-Man-(1->4)-beta-D-GlcNAc-(1->4)-alpha-D-GlcNAc-diphospho-di-trans,poly-cis-dolichol + 2 GDP + 2 H(+) [RHEA:29523] PMID:19732381
  Location: Endoplasmic reticulum membrane; Single-pass membrane protein
  Function: GDP-Man:Man(3)GlcNAc(2)-PP-Dol alpha-1,2-mannosyltransferase that operates in the biosynthetic pathway of dolichol-linked oligosaccharides, the glycan precursors employed in protein asparagine (N)-glycosylation. The assembly of dolichol-linked oligosaccharides begins on the cytosolic side of the endoplasmic reticulum membrane and finishes in its lumen. The sequential addition of sugars to dolichol pyrophosphate produces dolichol-linked oligosaccharides containing fourteen sugars, including two GlcNAcs, nine mannoses and three glucoses. Once assembled, the oligosaccharide is transferred from the lipid to nascent proteins by oligosaccharyltransferases. Catalyzes, on the cytoplasmic face of the endoplasmic reticulum, the addition of the fourth and fifth mannose residues to the dolichol-linked oligosaccharide chain, to produce Man(5)GlcNAc(2)-PP-dolichol core oligosaccharide (PubMed:19732381). Man(5)GlcNAc(2)-PP-dolichol is a substrate for ALG3, the following enzyme in the biosynthetic pathway (PubMed:18567790).
  Evidence for the pathway: experimental (PMID:19732381)
Member: Dol-P-Man:Man(7)GlcNAc(2)-PP-Dol alpha-1,6-mannosyltransferase, gene ALG12 (At1g02145), UniProt A8MR93, EC 2.4.1.260
  an alpha-D-Man-(1->2)-alpha-D-Man-(1->2)-alpha-D-Man-(1->3)-[alpha-D-Man-(1->2)-alpha-D-Man-(1->3)-alpha-D-Man-(1->6)]-beta-D-Man-(1->4)-beta-D-GlcNAc-(1->4)-alpha-D-GlcNAc-diphospho-di-trans,poly-cis-dolichol + a di-trans,poly-cis-dolichyl beta-D-mannosyl phosphate => an alpha-D-Man-(1->2)-alpha-D-Man-(1->2)-alpha-D-Man-(1->3)-[alpha-D-Man-(1->2)-alpha-D-Man-(1->3)-[alpha-D-Man-(1->6)]-alpha-D-Man-(1->6)]-beta-D-Man-(1->4)-beta-D-GlcNAc-(1->4)-alpha-D-GlcNAc-diphospho-di-trans,poly-cis-dolichol + a di-trans,poly-cis-dolichyl phosphate + H(+) [RHEA:29535] PMID:20023196
  Location: Endoplasmic reticulum membrane; Multi-pass membrane protein
  Evidence for the pathway: curator inference (PMID:20023196)
Member: Dol-P-Man:Man(5)GlcNAc(2)-PP-Dol alpha-1,3-mannosyltransferase, gene ALG3 (At2g47760), UniProt O82244, EC 2.4.1.258
  an alpha-D-Man-(1->2)-alpha-D-Man-(1->2)-alpha-D-Man-(1->3)-[alpha-D-Man-(1->6)]-beta-D-Man-(1->4)-beta-D-GlcNAc-(1->4)-alpha-D-GlcNAc-diphospho-di-trans,poly-cis-dolichol + a di-trans,poly-cis-dolichyl beta-D-mannosyl phosphate => an alpha-D-Man-(1->2)-alpha-D-Man-(1->2)-alpha-D-Man-(1->3)-[alpha-D-Man-(1->3)-alpha-D-Man-(1->6)]-beta-D-Man-(1->4)-beta-D-GlcNAc-(1->4)-alpha-D-GlcNAc-diphospho-di-trans,poly-cis-dolichol + a di-trans,poly-cis-dolichyl phosphate + H(+) [RHEA:29527] PMID:18567790
  Location: Endoplasmic reticulum membrane; Multi-pass membrane protein
  Evidence for the pathway: curator inference (PMID:18567790)
Member: Alpha-1,2-mannosyltransferase ALG9, gene ALG9 (At1g16900), UniProt Q9FZ49, EC 2.4.1.259, 2.4.1.261
  an alpha-D-Man-(1->2)-alpha-D-Man-(1->2)-alpha-D-Man-(1->3)-[alpha-D-Man-(1->3)-alpha-D-Man-(1->6)]-beta-D-Man-(1->4)-beta-D-GlcNAc-(1->4)-alpha-D-GlcNAc-diphospho-di-trans,poly-cis-dolichol + a di-trans,poly-cis-dolichyl beta-D-mannosyl phosphate => an alpha-D-Man-(1->2)-alpha-D-Man-(1->2)-alpha-D-Man-(1->3)-[alpha-D-Man-(1->2)-alpha-D-Man-(1->3)-alpha-D-Man-(1->6)]-beta-D-Man-(1->4)-beta-D-GlcNAc-(1->4)-alpha-D-GlcNAc-diphospho-di-trans,poly-cis-dolichol + a di-trans,poly-cis-dolichyl phosphate + H(+) [RHEA:29531] PMID:20023196
  an alpha-D-Man-(1->2)-alpha-D-Man-(1->2)-alpha-D-Man-(1->3)-[alpha-D-Man-(1->2)-alpha-D-Man-(1->3)-[alpha-D-Man-(1->6)]-alpha-D-Man-(1->6)]-beta-D-Man-(1->4)-beta-D-GlcNAc-(1->4)-alpha-D-GlcNAc-diphospho-di-trans,poly-cis-dolichol + a di-trans,poly-cis-dolichyl beta-D-mannosyl phosphate => an alpha-D-Man-(1->2)-alpha-D-Man-(1->2)-alpha-D-Man-(1->3)-[alpha-D-Man-(1->2)-alpha-D-Man-(1->3)-[alpha-D-Man-(1->2)-alpha-D-Man-(1->6)]-alpha-D-Man-(1->6)]-beta-D-Man-(1->4)-beta-D-GlcNAc-(1->4)-alpha-D-GlcNAc-diphospho-di-trans,poly-cis-dolichol + a di-trans,poly-cis-dolichyl phosphate + H(+) [RHEA:29539] PMID:20023196
  Location: Endoplasmic reticulum membrane; Multi-pass membrane protein
  Evidence for the pathway: curator inference (PMID:20023196)
Member: Glycosyltransferase family protein 64 C3, gene At1g80290, UniProt Q9C975, EC 2.4.1.-
  Cofactors: Mn(2+)
  Function: Probable glycosyltransferase.
  Evidence for the pathway: curator inference
Member: Dehydrodolichyl diphosphate synthase 6, gene At2g17570, UniProt Q8S2T1, EC 2.5.1.-
  Cofactors: Mg(2+)
  Function: Catalyzes cis-prenyl chain elongation to produce the polyprenyl backbone of dolichol, a glycosyl carrier-lipid required for the biosynthesis of several classes of glycoprotein.
Member: Dolichyl pyrophosphate Glc1Man9GlcNAc2 alpha-1,3-glucosyltransferase, gene At2g44660, UniProt O80505, EC 2.4.1.265
  an alpha-D-Glc-(1->3)-alpha-D-Man-(1->2)-alpha-D-Man-(1->2)-alpha-D-Man-(1->3)-[alpha-D-Man-(1->2)-alpha-D-Man-(1->3)-[alpha-D-Man-(1->2)-alpha-D-Man-(1->6)]-alpha-D-Man-(1->6)]-beta-D-Man-(1->4)-beta-D-GlcNAc-(1->4)-alpha-D-GlcNAc-diphospho-di-trans,poly-cis-dolichol + a di-trans,poly-cis-dolichyl beta-D-glucosyl phosphate => an alpha-D-Glc-(1->3)-alpha-D-Glc-(1->3)-alpha-D-Man-(1->2)-alpha-D-Man-(1->2)-alpha-D-Man-(1->3)-[alpha-D-Man-(1->2)-alpha-D-Man-(1->3)-[alpha-D-Man-(1->2)-alpha-D-Man-(1->6)]-alpha-D-Man-(1->6)]-beta-D-Man-(1->4)-beta-D-GlcNAc-(1->4)-alpha-D-GlcNAc-diphospho-di-trans,poly-cis-dolichol + a di-trans,poly-cis-dolichyl phosphate + H(+) [RHEA:31307]
  Location: Endoplasmic reticulum membrane; Multi-pass membrane protein
  Evidence for the pathway: by similarity
Member: Probable dolichyl pyrophosphate Man9GlcNAc2 alpha-1,3-glucosyltransferase, gene At5g38460, UniProt Q9FF17, EC 2.4.1.267
  an alpha-D-Man-(1->2)-alpha-D-Man-(1->2)-alpha-D-Man-(1->3)-[alpha-D-Man-(1->2)-alpha-D-Man-(1->3)-[alpha-D-Man-(1->2)-alpha-D-Man-(1->6)]-alpha-D-Man-(1->6)]-beta-D-Man-(1->4)-beta-D-GlcNAc-(1->4)-alpha-D-GlcNAc-diphospho-di-trans,poly-cis-dolichol + a di-trans,poly-cis-dolichyl beta-D-glucosyl phosphate = an alpha-D-Glc-(1->3)-alpha-D-Man-(1->2)-alpha-D-Man-(1->2)-alpha-D-Man-(1->3)-[alpha-D-Man-(1->2)-alpha-D-Man-(1->3)-[alpha-D-Man-(1->2)-alpha-D-Man-(1->6)]-alpha-D-Man-(1->6)]-beta-D-Man-(1->4)-beta-D-GlcNAc-(1->4)-alpha-D-GlcNAc-diphospho-di-trans,poly-cis-dolichol + a di-trans,poly-cis-dolichyl phosphate + H(+) [RHEA:30635]
  Location: Endoplasmic reticulum membrane; Multi-pass membrane protein
Member: Dehydrodolichyl diphosphate synthase 2, gene At5g58770, UniProt Q56Y11, EC 2.5.1.-
  Cofactors: Mg(2+)
  Function: Catalyzes cis-prenyl chain elongation to produce the polyprenyl backbone of dolichol, a glycosyl carrier-lipid required for the biosynthesis of several classes of glycoprotein.
Member: Dehydrodolichyl diphosphate synthase 3, gene At5g58780, UniProt Q8RX73, EC 2.5.1.-
  Cofactors: Mg(2+)
  Function: Catalyzes cis-prenyl chain elongation to produce the polyprenyl backbone of dolichol, a glycosyl carrier-lipid required for the biosynthesis of several classes of glycoprotein.
Member: Dehydrodolichyl diphosphate synthase 4, gene At5g58782, UniProt Q8GY03, EC 2.5.1.-
  Cofactors: Mg(2+)
  Location: Endoplasmic reticulum membrane; Single-pass membrane protein
  Function: Catalyzes cis-prenyl chain elongation to produce the polyprenyl backbone of dolichol, a glycosyl carrier-lipid required for the biosynthesis of several classes of glycoprotein.
Member: Dehydrodolichyl diphosphate synthase 5, gene At5g58784, UniProt Q570Q8, EC 2.5.1.-
  Cofactors: Mg(2+)
  Location: Endoplasmic reticulum membrane; Single-pass membrane protein
  Function: Catalyzes cis-prenyl chain elongation to produce the polyprenyl backbone of dolichol, a glycosyl carrier-lipid required for the biosynthesis of several classes of glycoprotein.
Member: Dehydrodolichyl diphosphate synthase 7, gene At5g60500, UniProt Q8LED0, EC 2.5.1.-
  Cofactors: Mg(2+)
  Location: Endoplasmic reticulum membrane; Single-pass membrane protein
  Function: Catalyzes cis-prenyl chain elongation to produce the polyprenyl backbone of dolichol, a glycosyl carrier-lipid required for the biosynthesis of several classes of glycoprotein.
Member: Dehydrodolichyl diphosphate synthase 8, gene At5g60510, UniProt Q8LAR7, EC 2.5.1.-
  Cofactors: Mg(2+)
  Function: Catalyzes cis-prenyl chain elongation to produce the polyprenyl backbone of dolichol, a glycosyl carrier-lipid required for the biosynthesis of several classes of glycoprotein.
Member: Probable beta-1,3-galactosyltransferase 1, gene B3GALT1 (At1g11730), UniProt Q9SAA4, EC 2.4.1.-
  Cofactors: Mn(2+)
  Location: Golgi apparatus membrane; Single-pass type II membrane protein
  Function: Beta-1,3-galactosyltransferase that transfers galactose from UDP-galactose to substrates with a terminal glycosyl residue.
Member: Probable beta-1,3-galactosyltransferase 12, gene B3GALT12 (At2g26100), UniProt Q66GS2, EC 2.4.1.-
  Cofactors: Mn(2+)
  Location: Golgi apparatus membrane; Single-pass type II membrane protein
  Function: Beta-1,3-galactosyltransferase that transfers galactose from UDP-galactose to substrates with a terminal glycosyl residue.
Member: Probable beta-1,3-galactosyltransferase 13, gene B3GALT13 (At3g14960), UniProt Q9LKA9, EC 2.4.1.-
  Cofactors: Mn(2+)
  Location: Golgi apparatus membrane; Single-pass type II membrane protein
  Function: Beta-1,3-galactosyltransferase that transfers galactose from UDP-galactose to substrates with a terminal glycosyl residue.
Member: Probable beta-1,3-galactosyltransferase 14, gene B3GALT14 (At1g53290), UniProt Q8L7M1, EC 2.4.1.-
  Cofactors: Mn(2+)
  Location: Golgi apparatus membrane; Single-pass type II membrane protein
  Function: Beta-1,3-galactosyltransferase that transfers galactose from UDP-galactose to substrates with a terminal glycosyl residue.
Member: Probable beta-1,3-galactosyltransferase 2, gene B3GALT2 (At1g05170), UniProt A8MRC7, EC 2.4.1.-
  Cofactors: Mn(2+)
  Location: Golgi apparatus membrane; Single-pass type II membrane protein
  Function: Beta-1,3-galactosyltransferase that transfers galactose from UDP-galactose to substrates with a terminal glycosyl residue.
Member: Probable beta-1,3-galactosyltransferase 3, gene B3GALT3 (At2g32430), UniProt Q9ZV71, EC 2.4.1.-
  Cofactors: Mn(2+)
  Location: Golgi apparatus membrane; Single-pass type II membrane protein
  Function: Beta-1,3-galactosyltransferase that transfers galactose from UDP-galactose to substrates with a terminal glycosyl residue.
Member: Probable beta-1,3-galactosyltransferase 4, gene B3GALT4 (At4g26940), UniProt Q8LEJ9, EC 2.4.1.-
  Cofactors: Mn(2+)
  Location: Golgi apparatus membrane; Single-pass type II membrane protein
  Function: Beta-1,3-galactosyltransferase that transfers galactose from UDP-galactose to substrates with a terminal glycosyl residue.
Member: Probable beta-1,3-galactosyltransferase 5, gene B3GALT5 (At1g22015), UniProt Q9LM60, EC 2.4.1.-
  Cofactors: Mn(2+)
  Location: Golgi apparatus membrane; Single-pass type II membrane protein
  Function: Beta-1,3-galactosyltransferase that transfers galactose from UDP-galactose to substrates with a terminal glycosyl residue.
Member: Beta-1,3-galactosyltransferase 7, gene B3GALT7 (At1g77810), UniProt Q6NQB7, EC 2.4.1.-
  Cofactors: Mn(2+)
  Location: Golgi apparatus membrane; Single-pass type II membrane protein
  Function: Beta-1,3-galactosyltransferase that transfers galactose from UDP-galactose to substrates with a terminal glycosyl residue.
Member: Probable beta-1,3-galactosyltransferase 8, gene B3GALT8 (At1g33430), UniProt Q9C809, EC 2.4.1.-
  Cofactors: Mn(2+)
  Location: Golgi apparatus membrane; Single-pass type II membrane protein
  Function: Beta-1,3-galactosyltransferase that transfers galactose from UDP-galactose to substrates with a terminal glycosyl residue.
Member: Dolichyl-diphosphooligosaccharide--protein glycosyltransferase subunit DAD1, gene DAD1 (At1g32210), UniProt Q39080
  Location: Endoplasmic reticulum membrane; Multi-pass membrane protein
  Function: Subunit of the oligosaccharyl transferase (OST) complex that catalyzes the initial transfer of a defined glycan (Glc(3)Man(9)GlcNAc(2) in eukaryotes) from the lipid carrier dolichol-pyrophosphate to an asparagine residue within an Asn-Xaa-Ser/Thr consensus motif in nascent polypeptide chains, the first step in protein N-glycosylation. N-glycosylation occurs cotranslationally and the complex associates with the Sec61 complex at the channel-forming translocon complex that mediates protein translocation across the endoplasmic reticulum (ER). All subunits are required for a maximal enzyme activity.
Member: Dolichyl-diphosphooligosaccharide--protein glycosyltransferase subunit DAD2, gene DAD2 (At2g35520), UniProt O22622
  Location: Endoplasmic reticulum membrane; Multi-pass membrane protein
  Function: Subunit of the oligosaccharyl transferase (OST) complex that catalyzes the initial transfer of a defined glycan (Glc(3)Man(9)GlcNAc(2) in eukaryotes) from the lipid carrier dolichol-pyrophosphate to an asparagine residue within an Asn-Xaa-Ser/Thr consensus motif in nascent polypeptide chains, the first step in protein N-glycosylation. N-glycosylation occurs cotranslationally and the complex associates with the Sec61 complex at the channel-forming translocon complex that mediates protein translocation across the endoplasmic reticulum (ER). All subunits are required for a maximal enzyme activity.
Member: Dolichol-phosphate mannosyltransferase subunit 1, gene DPMS1 (At1g20575), UniProt Q9LM93, EC 2.4.1.83
  a di-trans,poly-cis-dolichyl phosphate + GDP-alpha-D-mannose = a di-trans,poly-cis-dolichyl beta-D-mannosyl phosphate + GDP [RHEA:21184] PMID:21558543
  Cofactors: Mg(2+), Mn(2+), Ca(2+)
  Location: Endoplasmic reticulum membrane; Peripheral membrane protein
  Function: Transfers mannose from GDP-mannose to dolichol monophosphate to form dolichol phosphate mannose (Dol-P-Man) which is the mannosyl donor in pathways leading to N-glycosylation, glycosyl phosphatidylinositol membrane anchoring, and O-mannosylation of proteins; catalytic subunit of the dolichol-phosphate mannose (DPM) synthase complex. Plays a role in plant development and physiology, sensitivity to ammonium stress and endoplasmic reticulum stress response.
  Evidence for the pathway: curator inference
Member: Dolichol-phosphate mannose synthase subunit 2, gene DPMS2 (At1g74340), UniProt Q9CA79
  Location: Endoplasmic reticulum membrane; Multi-pass membrane protein
  Function: Regulates the biosynthesis of dolichol phosphate-mannose. Regulatory subunit of the dolichol-phosphate mannose (DPM) synthase complex; essential for the ER localization and stable expression of DPMS1.
  Evidence for the pathway: curator inference
Member: Dolichol-phosphate mannose synthase subunit 3, gene DPMS3 (At1g48140), UniProt Q8LEQ4
  Location: Endoplasmic reticulum membrane; Multi-pass membrane protein
  Function: Regulates the biosynthesis of dolichol phosphate-mannose. Regulatory subunit of the dolichol-phosphate mannose (DPM) synthase complex; essential for the ER localization and stable expression of DPMS1.
  Evidence for the pathway: curator inference
Member: Dehydrodolichyl diphosphate synthase 1, gene DPS (At2g23410), UniProt O80458, EC 2.5.1.87
  n isopentenyl diphosphate + (2E,6E)-farnesyl diphosphate = a di-trans,poly-cis-polyprenyl diphosphate + n diphosphate [RHEA:53008] PMID:10764783, PMID:10908715
  Cofactors: Mg(2+)
  Location: Endoplasmic reticulum membrane; Single-pass membrane protein
  Function: Catalyzes cis-prenyl chain elongation to produce the polyprenyl backbone of dolichol, a glycosyl carrier-lipid required for the biosynthesis of several classes of glycoprotein.
Member: Protein ESMERALDA 1, gene ESMD1 (At2g01480), UniProt Q9ZVF7, EC 2.4.1.-
  Location: Golgi apparatus membrane; Single-pass type II membrane protein
  Function: Glycosyltransferase that plays a role in cell adhesion.
  Evidence for the pathway: curator inference
Member: Putative fucosyltransferase 10, gene FUT10 (At2g15350), UniProt Q9SJP6, EC 2.4.1.-
  Location: Golgi apparatus
  Function: May be involved in cell wall biosynthesis. May act as a fucosyltransferase.
Member: Glycoprotein 3-alpha-L-fucosyltransferase FUT11, gene FUT11 (At3g19280), UniProt Q9LJK1, EC 2.4.1.214
  N(4)-{beta-D-GlcNAc-(1->2)-alpha-D-Man-(1->3)-[beta-D-GlcNAc-(1->2)-alpha-D-Man-(1->6)]-beta-D-Man-(1->4)-beta-D-GlcNAc-(1->4)-beta-D-GlcNAc}-L-asparaginyl-[protein] + GDP-beta-L-fucose = N(4)-{beta-D-GlcNAc-(1->2)-alpha-D-Man-(1->3)-[beta-D-GlcNAc-(1->2)-alpha-D-Man-(1->6)]-beta-D-Man-(1->4)-beta-D-GlcNAc-(1->4)-[alpha-L-Fuc(1->3)]-beta-D-GlcNAc}-L-asparaginyl-[protein] + GDP + H(+) [RHEA:24444] PMID:11420147, PMID:11696361, PMID:21515584
  Cofactors: Mg(2+), Mn(2+)
  Regulation: Inhibited by Cu(2+) and Zn(2+).
  Location: Golgi apparatus, Golgi stack membrane; Single-pass type II membrane protein
Member: Putative fucosyltransferase-like protein, gene FUT12 (At1g49710), UniProt Q9FX97
  Location: Golgi apparatus, Golgi stack membrane; Single-pass type II membrane protein
  Function: May be involved in cell wall biosynthesis. May act as a fucosyltransferase.
Member: Alpha-(1,4)-fucosyltransferase, gene FUT13 (At1g71990), UniProt Q9C8W3, EC 2.4.1.-
  Location: Golgi apparatus, Golgi stack membrane; Single-pass type II membrane protein
  Function: May be involved in cell wall synthesis. Catalyzes alpha-1,4 glycosidic linkages and generates Lewis-a epitopes.
Member: Fucosyltransferase 2, gene FUT2 (At2g03210), UniProt O81053, EC 2.4.1.-
  Location: Golgi apparatus, Golgi stack membrane; Single-pass type II membrane protein
  Function: May be involved in cell wall biosynthesis. May act as a fucosyltransferase.
Member: Fucosyltransferase 3, gene FUT3 (At1g74420), UniProt Q9CA71, EC 2.4.1.-
  Location: Golgi apparatus, Golgi stack membrane; Single-pass type II membrane protein
  Function: May be involved in cell wall biosynthesis. May act as a fucosyltransferase.
Member: Probable fucosyltransferase 4, gene FUT4 (At2g15390), UniProt Q9SJP2, EC 2.4.1.-
  Location: Golgi apparatus, Golgi stack membrane; Single-pass type II membrane protein
  Function: May be involved in cell wall biosynthesis. May act as a fucosyltransferase.
Member: Probable fucosyltransferase 5, gene FUT5 (At2g15370), UniProt Q9SJP4, EC 2.4.1.-
  Location: Golgi apparatus, Golgi stack membrane; Single-pass type II membrane protein
  Function: May be involved in cell wall biosynthesis. May act as a fucosyltransferase.
Member: Fucosyltransferase 6, gene FUT6 (At1g14080), UniProt Q9XI80, EC 2.4.1.-
  Location: Golgi apparatus, Golgi stack membrane; Single-pass type II membrane protein
  Function: May be involved in cell wall biosynthesis. May act as a fucosyltransferase.
Member: Probable fucosyltransferase 7, gene FUT7 (At1g14070), UniProt Q9XI81, EC 2.4.1.-
  Location: Golgi apparatus, Golgi stack membrane; Single-pass type II membrane protein
  Function: May be involved in cell wall biosynthesis. May act as a fucosyltransferase.
Member: Probable fucosyltransferase 8, gene FUT8 (At1g14100), UniProt Q9XI78, EC 2.4.1.-
  Location: Golgi apparatus, Golgi stack membrane; Single-pass type II membrane protein
  Function: May be involved in cell wall biosynthesis. May act as a fucosyltransferase.
Member: Probable fucosyltransferase 9, gene FUT9 (At1g14110), UniProt Q9XI77, EC 2.4.1.-
  Location: Golgi apparatus, Golgi stack membrane; Single-pass type II membrane protein
  Function: May be involved in cell wall biosynthesis. May act as a fucosyltransferase.
Member: Beta-1,3-galactosyltransferase GALT1, gene GALT1 (At1g26810), UniProt Q8L7F9, EC 2.4.1.-
  Cofactors: Mn(2+)
  Location: Golgi apparatus membrane; Single-pass type II membrane protein
  Function: Beta-1,3-galactosyltransferase that transfers galactose from UDP-galactose to substrates with a terminal beta-N-acetylglucosamine (beta-GlcNAc) residue. Involved in the biosynthesis of N-glycans containing Lewis a structures (with the combination of FUT13).
  Evidence for the pathway: curator inference
Member: Hydroxyproline O-galactosyltransferase GALT2, gene GALT2 (At4g21060), UniProt A7XDQ9, EC 2.4.1.-
  Cofactors: Mn(2+)
  Location: Golgi apparatus membrane; Single-pass type II membrane protein
  Function: Possesses hydroxyproline O-galactosyltransferase activity. Transfers galactose from UDP-galactose to hydroxyproline residues in the arabinogalactan proteins (AGPs). Is specific for AGPs containing non-contiguous peptidyl hydroxyproline residues. Utilizes UDP-galactose solely as sugar donor. The addition of galactose onto the peptidyl hydroxyproline residues in AGP core proteins represents the first committed step in arabinogalactan polysaccharide addition. AGP glycans play essential roles in both vegetative and reproductive plant growth.
  Evidence for the pathway: curator inference
Member: Hydroxyproline O-galactosyltransferase GALT3, gene GALT3 (At3g06440), UniProt Q9ASW1, EC 2.4.1.-
  Cofactors: Mn(2+)
  Location: Golgi apparatus membrane; Single-pass type II membrane protein
  Function: Possesses hydroxyproline O-galactosyltransferase activity. Transfers galactose from UDP-galactose to hydroxyproline residues in the arabinogalactan proteins (AGPs). Is specific for AGPs containing non-contiguous peptidyl hydroxyproline residues. Utilizes UDP-galactose solely as sugar donor. The addition of galactose onto the peptidyl hydroxyproline residues in AGP core proteins represents the first committed step in arabinogalactan polysaccharide addition. AGP glycans play essential roles in both vegetative and reproductive plant growth.
  Evidence for the pathway: curator inference
Member: Beta-1,6-galactosyltransferase GALT31A, gene GALT31A (At1g32930), UniProt Q9MAP8, EC 2.4.1.-
  Cofactors: Mn(2+)
  Location: Golgi apparatus membrane; Single-pass type II membrane protein
  Function: Beta-galactosyltransferase involved in elongation of beta-1,6-linked galactan side chains on arabinogalactan proteins. Required for the progression of embryogenesis beyond the globular stage (PubMed:23837821). Beta-galactosyltransferase involved in the biosynthesis of type II arabinogalactan. Transfers galactose from UDP-galactose to a mixture of various oligosaccharides derived from arabinogalactan proteins. Forms a complex with GALT29A that can work cooperatively to enhance the activities of adding galactose residues at O6 positions to beta-1,6-linked galactan and beta-1,3-linked galactan (PubMed:24693939).
Member: Hydroxyproline O-galactosyltransferase GALT4, gene GALT4 (At1g27120), UniProt Q8GXG6, EC 2.4.1.-
  Cofactors: Mn(2+)
  Location: Golgi apparatus membrane; Single-pass type II membrane protein
  Function: Possesses hydroxyproline O-galactosyltransferase activity. Transfers galactose from UDP-galactose to hydroxyproline residues in the arabinogalactan proteins (AGPs). Is specific for AGPs containing non-contiguous peptidyl hydroxyproline residues. Utilizes UDP-galactose solely as sugar donor. The addition of galactose onto the peptidyl hydroxyproline residues in AGP core proteins represents the first committed step in arabinogalactan polysaccharide addition. AGP glycans play essential roles in both vegetative and reproductive plant growth.
  Evidence for the pathway: curator inference
Member: Hydroxyproline O-galactosyltransferase GALT5, gene GALT5 (At1g74800), UniProt Q8RX55, EC 2.4.1.-
  Cofactors: Mn(2+)
  Location: Golgi apparatus membrane; Single-pass type II membrane protein
  Function: Possesses hydroxyproline O-galactosyltransferase activity. Transfers galactose from UDP-galactose to hydroxyproline residues in the arabinogalactan proteins (AGPs). Is specific for AGPs containing non-contiguous peptidyl hydroxyproline residues. Utilizes UDP-galactose solely as sugar donor. The addition of galactose onto the peptidyl hydroxyproline residues in AGP core proteins represents the first committed step in arabinogalactan polysaccharide addition. AGP glycans play essential roles in both vegetative and reproductive plant growth.
  Evidence for the pathway: curator inference
Member: Hydroxyproline O-galactosyltransferase GALT6, gene GALT6 (At5g62620), UniProt Q9LV16, EC 2.4.1.-
  Cofactors: Mn(2+)
  Location: Golgi apparatus membrane; Single-pass type II membrane protein
  Function: Possesses hydroxyproline O-galactosyltransferase activity. Transfers galactose from UDP-galactose to hydroxyproline residues in the arabinogalactan proteins (AGPs). Is specific for AGPs containing non-contiguous peptidyl hydroxyproline residues. Utilizes UDP-galactose solely as sugar donor. The addition of galactose onto the peptidyl hydroxyproline residues in AGP core proteins represents the first committed step in arabinogalactan polysaccharide addition. AGP glycans play essential roles in both vegetative and reproductive plant growth.
  Evidence for the pathway: curator inference

Pathway: protein glycosylation (protein modification) in Arabidopsis thaliana (Mouse-ear cress). (part 1 of 2)
